Curated chemical-gene interactions, Comparative Toxicogenomics Database
Organism: Canis lupus familiaris

Effects on cell and tissue processes:
- [the compound results in decreased regulation of vascular associated smooth muscle cell membrane depolarization] which results in decreased positive regulation of membrane depolarization, in Mesenteric Veins, Muscle, Smooth, Vascular (PMID 15958164)
- the compound affects regulation of membrane potential, in Trachea (PMID 6275074)
- the compound results in decreased regulation of vascular associated smooth muscle cell membrane depolarization, in Mesenteric Veins, Muscle, Smooth, Vascular (PMID 15958164)
- the compound results in decreased vasodilation, in Cerebral Arteries (PMID 9495413)

Compound: Tetrodotoxin (MeSH D013779)
